An enzyme

Reaction:
* 3-hydroxypropanoyl-CoA = acryloyl-CoA + H2O

Reactions in KEGG:
* 3-Hydroxypropionyl-CoA <=> Propenoyl-CoA + H2O (R03045)

Substrates:
* 3-hydroxypropanoyl-CoA

Products:
* acryloyl-CoA; H2O

Pathways:
* Carbon fixation pathways in prokaryotes (map00720)
* Microbial metabolism in diverse environments (map01120)

Name of this enzyme: 3-hydroxypropionyl-CoA dehydratase
EC 4.2.1.116
Class: Lyases > Carbon-oxygen lyases > Hydro-lyases
Systematic name: 3-hydroxypropanoyl-CoA hydro-lyase
Also called: 3-hydroxypropionyl-CoA hydro-lyase; 3-hydroxypropanoyl-CoA dehydratase

Comment:
* Catalyses a step in the 3-hydroxypropanoate/4-hydroxybutanoate cycle, an autotrophic CO2 fixation pathway found in some thermoacidophilic archaea [1]. The enzyme from Metallosphaera sedula acts nearly equally as well on (S)-3-hydroxybutanoyl-CoA but not (R)-3-hydroxybutanoyl-CoA [2].

Orthologs:
* acrylyl-CoA reductase (NADPH) / 3-hydroxypropionyl-CoA dehydratase / 3-hydroxypropionyl-CoA synthetase (K14469)
* 3-hydroxypropionyl-coenzyme A dehydratase (K15019)

History:
* EC 4.2.1.116 created 2009

References:
* Berg IA et al. A 3-hydroxypropionate/4-hydroxybutyrate autotrophic carbon dioxide assimilation pathway in Archaea. Science 318:1782-6 (2007) PMID:18079405
* Teufel R et al. 3-hydroxypropionyl-coenzyme A dehydratase and acryloyl-coenzyme A reductase, enzymes of the autotrophic 3-hydroxypropionate/4-hydroxybutyrate cycle in the Sulfolobales. J Bacteriol 191:4572-81 (2009) PMID:19429610
